Organism: Salmonella typhimurium (strain LT2 / SGSC1412 / ATCC 700720)

Sub-pathway: L-threonine from L-aspartate
Step 2 of 5: Aspartate-semialdehyde dehydrogenase, gene asd (STM3539), UniProt P0A1F8, EC 1.2.1.11
  L-aspartate 4-semialdehyde + phosphate + NADP(+) = 4-phospho-L-aspartate + NADPH + H(+) [RHEA:24284]
Step 4 of 5: Homoserine kinase, gene thrB (STM0003), UniProt P65226, EC 2.7.1.39
  L-homoserine + ATP = O-phospho-L-homoserine + ADP + H(+) [RHEA:13985]
  Location: Cytoplasm
  Evidence for the pathway: by sequence model

Pathway: L-threonine biosynthesis (amino-acid biosynthesis) in Salmonella typhimurium (strain LT2 / SGSC1412 / ATCC 700720).
